Curated chemical-gene interactions, Comparative Toxicogenomics Database
Organism: Rattus norvegicus

Interactions in context:
- 2-(4-morpholinyl)-8-phenyl-4H-1-benzopyran-4-one inhibits the reaction [[the compound co-treated with Hydrogen Peroxide] results in increased phosphorylation of AKT1 protein] (PMID 23352507)
- [the compound co-treated with Hydrogen Peroxide] results in increased phosphorylation of AKT1 protein (PMID 23352507)
- the compound inhibits the reaction [Hydrogen Peroxide results in increased expression of BAX protein] (PMID 23352507)
- 2-(4-morpholinyl)-8-phenyl-4H-1-benzopyran-4-one inhibits the reaction [the compound inhibits the reaction [Hydrogen Peroxide results in decreased expression of BCL2 protein]] (PMID 23352507)
- the compound inhibits the reaction [Hydrogen Peroxide results in decreased expression of BCL2 protein] (PMID 23352507)
- 2-(4-morpholinyl)-8-phenyl-4H-1-benzopyran-4-one inhibits the reaction [the compound inhibits the reaction [Hydrogen Peroxide results in increased cleavage of CASP3 protein]] (PMID 23352507)
- the compound inhibits the reaction [Hydrogen Peroxide results in increased cleavage of CASP3 protein] (PMID 23352507)
- the compound inhibits the reaction [Hydrogen Peroxide results in decreased expression of CAT protein] (PMID 23352507)
- 2-(4-morpholinyl)-8-phenyl-4H-1-benzopyran-4-one inhibits the reaction [the compound inhibits the reaction [Hydrogen Peroxide results in decreased phosphorylation of GSK3B protein]] (PMID 23352507)
- the compound inhibits the reaction [Hydrogen Peroxide results in decreased phosphorylation of GSK3B protein] (PMID 23352507)
- [the compound co-treated with Hydrogen Peroxide] results in increased expression of SOD2 protein (PMID 23352507)

Effects on cell and tissue processes:
- 2-(4-morpholinyl)-8-phenyl-4H-1-benzopyran-4-one inhibits the reaction [the compound inhibits the reaction [Hydrogen Peroxide results in increased cell death]], in Myocytes, Cardiac, Cell Line (PMID 23352507)
- the compound inhibits the reaction [Hydrogen Peroxide results in increased cell death], in Myocytes, Cardiac, Cell Line (PMID 23352507)
- 2-(4-morpholinyl)-8-phenyl-4H-1-benzopyran-4-one inhibits the reaction [the compound inhibits the reaction [Hydrogen Peroxide results in decreased cell population proliferation]], in Myocytes, Cardiac, Cell Line (PMID 23352507)
- the compound inhibits the reaction [Hydrogen Peroxide results in decreased cell population proliferation], in Myocytes, Cardiac, Cell Line (PMID 23352507)
- the compound inhibits the reaction [Hydrogen Peroxide results in increased cellular response to DNA damage stimulus], in Myocytes, Cardiac, Cell Line (PMID 23352507)
- the compound inhibits the reaction [Hydrogen Peroxide results in increased reactive oxygen species biosynthetic process], in Myocytes, Cardiac, Cell Line (PMID 23352507)

Compound: 5-aminoisoquinolinone (MeSH C411425)
